PRDM1 (Homo sapiens): relations recorded in Comparative Toxicogenomics Database
Gene-to-gene relations here were derived automatically, often by joining two papers through a shared chemical. They need not mean that one gene acts on the other.

PRDM1 controls expression of IL18 [PMID 27585668].
PRDM1 has its expression controlled by AHR [PMID 20562217]; NOG [PMID 27188386].
PRDM1 is affected by 1,4-phenylenediamine [PMID 27585668, 31276767]; 1-chloro-2,4-dinitrobenzene [PMID 27585668, 31276767]; 17beta-estradiol [PMID 31614463, 36828454]; 3,4-dichloroaniline [PMID 24172598]; 4,4'-sulfonyldiphenol [PMID 27685785]; 4-hydroxynon-2-enal [PMID 12419474]; 5-aza-2'-deoxycytidine [PMID 23300844]; 7,12-dimethyltetraphene [PMID 20562217]; Arsenic [PMID 32525701]; BAY11-7085 [PMID 31276767]; CGP 52608 [PMID 28238834]; Delta(9)-tetrahydrocannabinol [PMID 32103029]; S-(1,2-dichlorovinyl)-L-cysteine [PMID 33725128]; adefovir pivoxil [PMID 25596134]; aflatoxin B1 [PMID 22100608, 27153756]; all-trans-retinoic acid [PMID 21934132, 33167477]; alpha-naphthoflavone [PMID 20562217]; benzo[a]pyrene [PMID 20064835, 21569818, 22316170, 22610609, 27901495, 32234424]; benzo[a]pyrene diol epoxide I [PMID 20382639]; bis(2-chloroethyl) sulfide [PMID 25102026]; bisphenol A [PMID 31601247]; cadmium dichloride [PMID 12160620, 25596134]; chloroacetaldehyde [PMID 25596134]; cidofovir anhydrous [PMID 25596134]; cisplatin [PMID 21532991, 23300844, 25596134].
PRDM1 is affected by clodronic acid [PMID 25596134]; coumarin [PMID 35688186]; crocidolite asbestos [PMID 18687144, 24160326, 25351596]; diethylstilbestrol [PMID 36621641, 37077353]; dioxygen [PMID 25596134, 26516004]; disodium selenite [PMID 24383545]; diuron [PMID 24172598]; dorsomorphin [PMID 27188386]; formaldehyde [PMID 23649840]; hydroquinone [PMID 31256213]; hydroxychloroquine [PMID 28863153]; ibrutinib [PMID 26254443]; ifosfamide [PMID 25596134]; lipopolysaccharide [PMID 19237549, 19675145, 35781746]; mercury dibromide [PMID 26272509, 27188386]; metformin [PMID 29309887]; methotrexate [PMID 28863153]; methylisothiazolinone [PMID 31629900]; methylmercury chloride [PMID 23103053, 23179753, 28001369, 34328791]; nickel atom [PMID 25583101]; nickel sulfate [PMID 22714537]; p-chloromercuribenzoic acid [PMID 26272509, 27188386]; paclitaxel [PMID 29309887]; panobinostat [PMID 26272509, 27188386]; phenylmercury acetate [PMID 26272509, 27188386].
PRDM1 is affected by potassium chromate [PMID 22714537]; silicon dioxide [PMID 25351596]; silver molecular entity [PMID 29703973]; sodium arsenite [PMID 22714537, 28589171]; succimer [PMID 26378955]; sulfasalazine [PMID 28863153]; sulforaphane [PMID 30529165, 31838189]; trichostatin A [PMID 24935251, 26272509, 27188386]; troglitazone [PMID 19140230]; valproic acid [PMID 23179753, 24383497, 24935251, 26272509, 27188386, 28001369 and 2 more]; vanadyl sulfate [PMID 16330358]; zoledronic acid [PMID 24714768, 25596134].
PRDM1 is in a complex with RORA.